# progesterone,reduced-ferredoxin:oxygen oxidoreductase (15beta-hydroxylating)
KEGG reaction R09587

## Equation
Progesterone + 2 Reduced [2Fe-2S] ferredoxin + Oxygen <=> 15beta-Hydroxyprogesterone + 2 Oxidized [2Fe-2S] ferredoxin + H2O

## Compounds
* H2O (C00001, H2O)
* Oxygen (C00007, O2)
* Progesterone (C00410, C21H30O2)
* 15beta-Hydroxyprogesterone (C19726, C21H30O3)
* Reduced [2Fe-2S] ferredoxin (C22150)
* Oxidized [2Fe-2S] ferredoxin (C22151)

## Substrate-product pairs
* Progesterone / 15beta-Hydroxyprogesterone (RC00661)

## Enzymes
* steroid 15beta-monooxygenase (EC 1.14.15.8)

## Orthologs
* steroid 15beta-monooxygenase (CYP106A2, K21114)

## Cross-references
* RHEA: 27340
